Class: catalytic receptor

Ligands:
- Endogenous: hepatocyte growth factor [HGF] (non-selective; human)
- Approved drug: amivantamab (antibody, binding, selective; pKd 10.4; human; PMID 26260789)
- Approved drug: telisotuzumab vedotin (antibody, binding, selective; pEC50 9.7; human; PMID 27573171)
- Approved drug: alectinib (inhibitor, inhibition; pIC50 5.3; human; PMID 22225917)
- Approved drug: cabozantinib (inhibitor, inhibition; pIC50 8.9; human; PMID 21926191)
- Approved drug: capmatinib (inhibitor, inhibition; pIC50 9.9; human; PMID 21918175)
- Approved drug: crizotinib (inhibitor, inhibition; pIC50 9.1; human; PMID 21708465)
- Approved drug: crizotinib (inhibitor, inhibition; pKi 8.7; human; PMID 21812414)
- Approved drug: ensartinib (inhibitor, inhibition; pIC50 9.1; human; PMID 21613408)
- Approved drug: savolitinib (inhibitor, inhibition; pIC50 8.3; human; PMID 25148209)
- Approved drug: tepotinib (inhibitor, inhibition, selective; pIC50 8.5; human; PMID 23553846)
- Approved drug: vebreltinib (inhibitor, inhibition; human; PMID 30343896)
- terevalefim (activator, activation; human; PMID 32265417)
- emibetuzumab (antibody, binding; pKd 10.0; human)
- onartuzumab (antibody, binding, selective; pIC50 8.4; human)
- AM7 (inhibitor, inhibition; pIC50 7.8; human; PMID 18055465)
- AMG-337 (inhibitor, inhibition, selective; pIC50 8.3; human; PMID 19819693)
- BMS-777607 (inhibitor, inhibition; pIC50 8.4; human; PMID 19260711)
- D6808 (inhibitor, inhibition; pIC50 8.5; human; PMID 36355693)
- JNJ-38877605-d1 (inhibitor, inhibition; pIC50 8.6; human; PMID 30284817)
- KIN-8741 (inhibitor, inhibition; pIC50 8.0; human; PMID 40459881)
- MK-2461 (inhibitor, inhibition; pIC50 8.6; human; PMID 20145145)
- OMO-1 (inhibitor, inhibition; pIC50 9.0; human)
- OMO-1 (inhibitor, inhibition; pIC50 7.9; human)
- PHA-665752 (inhibitor, inhibition; pKi 8.4; human; PMID 14612533)
- PHA-665752 (inhibitor, inhibition; pKd 9.6; human; PMID 22037378)
- RIPK3 inhibitor 18 (inhibitor, inhibition; pIC50 6.0; human)
- SGX-523 (inhibitor, inhibition; pKd 9.7; human; PMID 22037378)
- SGX-523 (inhibitor, inhibition, selective; pIC50 8.4; human; PMID 19934279)
- SU11274 (inhibitor, inhibition; pIC50 8.0; human; PMID 14617781)
- altiratinib (inhibitor, inhibition, non-selective; pIC50 8.6; human)
- compound 16 [PMID: 18945615] (inhibitor, inhibition; pIC50 7.1; human; PMID 18945615)
- compound 19a [PMID: 30503936] (inhibitor, inhibition; pIC50 7.8; human; PMID 30503936)
- compound 1o [PMID: 24210504] (inhibitor, inhibition; pIC50 8.1; human; PMID 24210504)
- compound 27 [PMID: 21123062] (inhibitor, inhibition; pIC50 8.0; human; PMID 21123062)
- compound 8i [PMID: 22765894] (inhibitor, inhibition; pIC50 6.3; human; PMID 21613405)
- compound R-16 [PMID: 21967808] (inhibitor, inhibition; pIC50 7.6; human; PMID 21967808)
- dalmelitinib (inhibitor, inhibition; pIC50 8.5; human; PMID 27288183)
- elzovantinib (inhibitor, inhibition; pIC50 9.1; human)
- foretinib (inhibitor, inhibition; pIC50 9.3-9.4; human; PMID 23098265, 23644189)
- foretinib (inhibitor, inhibition; pKd 8.9; human; PMID 22037378)
- glesatinib (inhibitor, inhibition; pIC50 7.5; human; PMID 18434145)
- golvatinib (inhibitor, inhibition; pIC50 7.8; human; PMID 19832844)
- gumarontinib (inhibitor, inhibition; pIC50 9.4; human; PMID 29237805)
- merestinib (inhibitor, inhibition; pKi 8.7; human; PMID 23275061)
- merestinib (inhibitor, inhibition; pIC50 8.3; human; PMID 23275061)
- ningetinib (inhibitor, inhibition; pIC50 7.7; human)
- pamufetinib (inhibitor, inhibition; pKi 7.4; human; PMID 24140932)
- sitravatinib (inhibitor, inhibition; pIC50 7.7; human; PMID 26675259)
- tivantinib (inhibitor, inhibition; pKi 6.4; human; PMID 20484018)
- vabametkib (inhibitor, inhibition; pIC50 8.5; human)
- vilzemetkib (inhibitor, inhibition; pIC50 9.8; human)
- zanzalintinib (inhibitor, inhibition; pIC50 8.0; human)
- GE-137 (binding, selective; pKd 8.5; human; PMID 26168295)

Target: MET proto-oncogene, receptor tyrosine kinase
Family: Type X RTKs: HGF (hepatocyte growth factor) receptor family
Genes: human MET; mouse Met; rat Met